MNXR168830: acyl-lipid omega-(9-4) desaturase

Reaction: 2 Fe(II)-[cytochrome b5] (MNXM1090125) + a (9Z,12Z)-octadecadienoyl-containing glycerolipid (MNXM162256) + O2 (MNXM735438) = 2 Fe(III)-[cytochrome b5] (MNXM1090126) + a (5Z,9Z,12Z)-octadecatrienoyl-containing glycerolipid (MNXM148746) + 2 H2O (WATER)
Not balanced or not checked.
EC numbers: 1.14.19.12 (acyl-lipid omega-(9-4) desaturase)

The same reaction in each source database:
- Rhea 46236: a (9Z,12Z)-octadecadienoyl-containing glycerolipid + 2 Fe(II)-[cytochrome b5] + O2 + 2 H(+) = a (5Z,9Z,12Z)-octadecatrienoyl-containing glycerolipid + 2 Fe(III)-[cytochrome b5] + 2 H2O
